Pathway: cholesterol metabolism
Organism: Salvelinus fontinalis (Brook trout) (Salmo fontinalis)

Class: Steroid metabolism

Member: Steroidogenic acute regulatory protein, mitochondrial, gene star, UniProt Q9DE06
  cholesterol(in) = cholesterol(out) [RHEA:39747]
  Location: Mitochondrion outer membrane. Mitochondrion matrix
  Function: Plays a key role in steroid hormone synthesis by enhancing the metabolism of cholesterol into pregnenolone. Mediates the transfer of cholesterol from the outer mitochondrial membrane to the inner mitochondrial membrane where it is cleaved to pregnenolone (By similarity).
  Evidence for the pathway: by similarity
